Bambuterol
KEGG drug group DG01060

Class:
Cardiovascular agent
DG01456 Adrenergic receptor agonist
DG01455 beta-Adrenergic receptor agonist
DG01452 beta2-Adrenergic receptor agonist

Members:
Bambuterol (INN)  Bambuterol hydrochloride
